taxifolin 8-monooxygenase
Rhea reaction RHEA:20389

Enzyme classification: EC 1.14.13.19, taxifolin 8-monooxygenase
Equation: (2R,3R)-dihydroquercetin + NADPH + O2 + H(+) = (2R,3R)-2,3-dihydrogossypetin + NADP(+) + H2O
Left side:
- (2R,3R)-dihydroquercetin [(+)-taxifolin]: CHEBI:17948; formula C15H12O7, charge 0; SMILES O=C1c2c(O)cc(O)cc2O[C@H](c2ccc(O)c(O)c2)[C@H]1O
- NADPH [NADPH(4−)]: CHEBI:57783; formula C21H26N7O17P3, charge -4; SMILES NC(=O)C1=CN([C@@H]2O[C@H](COP(=O)([O-])OP(=O)([O-])OC[C@H]3O[C@@H](n4cnc5c(N)ncnc54)[C@H](OP(=O)([O-])[O-])[C@@H]3O)[C@@H](O)[C@H]2O)C=CC1
- O2 [dioxygen]: CHEBI:15379; formula O2, charge 0; SMILES O=O
- H(+) [hydron]: CHEBI:15378; formula H, charge 1; SMILES [H+]
Right side:
- (2R,3R)-2,3-dihydrogossypetin [2,3-dihydrogossypetin]: CHEBI:16965; formula C15H12O8, charge 0; SMILES O=C1c2c(O)cc(O)c(O)c2O[C@H](c2ccc(O)c(O)c2)[C@H]1O
- NADP(+) [NADP(3−)]: CHEBI:58349; formula C21H25N7O17P3, charge -3; SMILES NC(=O)c1ccc[n+]([C@@H]2O[C@H](COP(=O)([O-])OP(=O)([O-])OC[C@H]3O[C@@H](n4cnc5c(N)ncnc54)[C@H](OP(=O)([O-])[O-])[C@@H]3O)[C@@H](O)[C@H]2O)c1
- H2O [water]: CHEBI:15377; formula H2O, charge 0; SMILES O
Reaction SMILES (left to right): O=C1C2=C(/C=C(O)\C=C/2O)O[C@H](C2=CC=C(O)C(O)=C2)[C@H]1O.NC(=O)C1=CN([C@@H]2O[C@H](COP(=O)([O-])OP(=O)([O-])OC[C@H]3O[C@@H](N4C=NC5=C4N=CN=C5N)[C@H](OP(=O)([O-])[O-])[C@@H]3O)[C@@H](O)[C@H]2O)C=CC1.O=O.[H+]>>O=C1C2=C(O[C@H](C3=CC=C(O)C(O)=C3)[C@H]1O)C(O)=C(O)C=C2O.NC(=O)C1=CC=C[N+]([C@@H]2O[C@H](COP(=O)([O-])OP(=O)([O-])OC[C@H]3O[C@@H](N4C=NC5=C4N=CN=C5N)[C@H](OP(=O)([O-])[O-])[C@@H]3O)[C@@H](O)[C@H]2O)=C1.[H]O[H]
Status: approved, chemically balanced.
Cross-references: MetaCyc TAXIFOLIN-8-MONOOXYGENASE-RXN; KEGG R03637

Literature: PMID:4146277
